Pathway figure: Biosynthetic Pathway of l-isoleucine in Escherichia coli
Paper: Precise l-threonine-to-l-isoleucine pathway regulation for engineering high-efficiency whole-cell biocatalysts. Heng Zhang, et al. Synth Syst Biotechnol. 2026 Jun;12(NA). PMC13198328, F1

Caption: Biosynthetic Pathway of l-isoleucine in Escherichia coli.Different line types represent overexpression (blue), metabolic pathways (black), feedback suppression (red), and intracellular metastasis (dashed). Abbreviations: PEP, phosphoenolpyruvate; ptsG, glucose-specific transporter-encoding gene; pykAF, pyruvate kinase I-encoding gene; ppc, phosphoenolpyruvate carboxylase-encoding gene; aspC, aspartate aminotransferase-encoding gene; thrA, aspartate kinase-encoding gene and homoserine dehydrogenase I-encoding gene; asd, aspartate-semialdehyde dehydrogenase-encoding gene; thrB, homoserine kinase-encoding gene; thrC, l-threonine synthase-encoding gene; ilvA, l-threonine dehydratase-encoding gene; ilvGM [34], feedback-resistant acetohydroxy acid synthase II-encoding gene obtained by mutagenesis; ilvBN, acetohydroxy acid synthase I-encoding gene; ilvIH, acetohydroxy acid synthase III-encoding gene; ilvC, NADPH-preferred acetohydroxy acid isomeroreductase-encoding gene from C. glutamicum; ilvD, dihydroxyacid dehydratase-encoding gene; ilvE, branched-chain amino acid aminotransferase-encoding gene; brnQ, branched-chain amino acid transporter-encoding gene; brnFE [20,55], branched-chain amino acid ABC transporter permease-encoding gene from C. glutamicum
